Curated chemical-gene interactions, Comparative Toxicogenomics Database
Organism: Fundulus heteroclitus

The compound binds to protein:
- ESR1 (PMID 19913605)

Compound: butylbenzyl phthalate (MeSH C027561)
